A KEGG ortholog group

Functional classification:
  KEGG Orthology (KO) > Brite Hierarchies > Protein families: signaling and cellular processes > Ion channels
  Ion channels > Voltage-gated cation channels > Potassium channel, voltage-gated (Kv)

The ortholog described above: potassium voltage-gated channel Eag-related subfamily H member 3
KEGG ortholog K04906
Symbol: KCNH3, KV12.2

Genes in model organisms:
  Homo sapiens (human): KCNH3
  Mus musculus (house mouse): Kcnh3
  Rattus norvegicus (rat): Kcnh3

Cross-references:
  GO: 0005249
  TC: 1.A.1.20.5

References:
  Miyake A et al. New ether-a-go-go K(+) channel family members localized in human telencephalon. J Biol Chem 274:25018-25 (1999) PMID:10455180
